Data on one enzyme class from the literature (BRENDA) (part 9 of 28)
Variants in Homo sapiens: V67A/I175A (site-directed mutagenesis, an inhibitor-resistant CK2 mutant CK2alpha'R) [Duncan 2008]; K644E (site-directed mutagenesis, inactive mutant, PKN1 depletion causes an increase in NF-kappaB-dependent reporter gene expression) [Haraga 2006]; PKN1 depletion by siRNA causes an increase in NF-kappaB-dependent reporter gene expression [Haraga 2006]; HeLa cells are depleted of CK2 subunits by treatment with CK2 antisense oligodeoxynucleotides directed against the catalytic alpha/alpha' and regulatory beta subunits prior induction of apoptosis [Guerra 2006]; CK2 induces neoplastic growth when overexpressed [Bolanos-Garcia 2006]; sequencing of the STK11 gene of a patient suffering from Peutz-Jeghers syndrome reveals a novel 1-base pair deletion of guanine (G) in exon 6 (c.826delG; Gly276AlafsX11). This mutation results in a premature termination at codon 286, predicting a partial loss of the kinase domain and complete loss of the C-terminal domain. This mutation is not found in both parents and is therefore considered as a novel de novo mutation [Yoo 2008]; down-regulation of GSK3 activity results in alteration of intracellular glucose metabolism resulting in dissociation of hexokinase II from the outer mitochondrial membrane with subsequent mitochondrial destabilization [Kotliarova 2008]; K118A (kinase-inactive mutant does not inhibit MEKK1 and only weakly inhibits MEKK2 autophosphorylation) [Enomoto 2008]; stk38 short hairpin RNA enhance sorbitol-induced activation of MEKK2 and phosphorylation of the downstream MAPKKs, MKK3/6 in HeLa cells [Enomoto 2008]; DELTA1-398 (the autoinhibitory domain is separately expressed and purified. Trans-addition of purified AID effectively inhibits PDK1-catalyzed T-loop phosphorylation of a catalytic kinase domain construct of S6K1) [Ragan 2008]; DELTA1-398/S411D/S418D/T421E/S424D (expression of the autoinhibitory domain with several mutations shows that the tetraphospho-mimicking mutations in the autoinhibitory domain construct significantly decreased AID-mediated inhibition of PDK1-catalyzed T229 phosphorylation of DELTA399-502/T389E (His6-S6K1(DELTA AID)-T389E)) [Ragan 2008]; DELTA399-502/T389E (by using a mutant protein wich lacks the autoinhibitory domain (AID) and which contains a T389E mutation it is shown that the autoinhibiotry domain (AID) of S6K1 expressed separately most significantly inhibits PDK1-catalyzed T229 phosphorylation in the T-loop of the S6K1 catalytic kinase domain construct, His6-S6K1(DELTA AID)-T389E) [Ragan 2008]
Variants in Homo sapiens: DELTA399-502/T389E (an N-terminal His6 affinity tagged catalytic kinase domain construct of the alphaII isoform of S6K1 lacking the autoinhibitory domain (AID) (His6-S6K1alphaII(DELTA AID)-T389E), is generated in its most highly active form (250 nmol/min/mg) by baculovirus-mediated expression and purification from Sf9 insect cells that are coinfected with recombinant PDK1. kcat (1/sec): 0.19 (RRRLSSLRA) in vivo assay, 0.057 (RRRLSSLRA) in vitro assay, 0.19 (ATP) in vivo assay, 0.057 (ATP) in vitro assay. Km (mM): 3.6 (RRRLSSLRA) in vivo assay, 3.7 (RRRLSSLRA) in vitro assay, 5.4 (ATP) in vivo assay, 4.8 (ATP) in vitro assay) [Keshwani 2008]; D1994A (kinase-dead mutant) [Anand 2009]; G2019S (the mutation results in a robust enhancement of LRRK2 activity with peptide LRRKtide as the substrate, the mutation also affects binding of ATP to LRRK2 with wild type binding being tighter) [Anand 2009]; I112V (the mutant shows increased activity compared to the wild type enzyme) [Anand 2009]; I2020T (the mutant shows reduced activity compared to the wild type enzyme) [Anand 2009]; R1441C (the mutant shows increased activity compared to the wild type enzyme) [Anand 2009]; Y1699C (the mutant shows increased activity compared to the wild type enzyme) [Anand 2009]; T217E (the mutant has very similar activity as the wild type enzyme) [Aliagas-Martin 2009]; K139R (site-directed mutagenesis, the mutant is defective in autophosphorylation) [Maloverjan 2010]; K44R (site-directed mutagenesis, the mutant is defective in autophosphorylation) [Maloverjan 2010]; generation of a chimeric enzyme with an N-terminus of the mouse Shh enzyme [Maloverjan 2010]; K96R (the mutant is less sensitive to inhibition by 4-hydroxy-trans-2-nonenal compared to the wild-type) [Calamaras 2012]; K96R/K97R (the mutant is less sensitive to inhibition by 4-hydroxy-trans-2-nonenal compared to the wild-type and to a greater extent than the single point mutants K96R and K97R) [Calamaras 2012]; K97R (the mutant is less sensitive to inhibition by 4-hydroxy-trans-2-nonenal compared to the wild-type) [Calamaras 2012]; E545K (site-directed mutagenesis) [Matheny 2016]; K802R (site-directed mutagenesis) [Matheny 2016]; enzyme silencing by siRNA directed against p110alpha, or overexpression of constitutively-active or dominant negative p110alpha [Matheny 2016]; overexpression of the GFP-tagged PH domain of Akt1 blocks the binding of endogenous PH-domain proteins (such as Akt) to phosphatidyl inositol phosphates in the plasma membrane thereby abrogating PI3K lipid signaling but permitting PI3K protein kinase signaling. The inducible expression of a mutant form of PI3K that is defective in lipid kinase activity but retains protein kinase activity is able to promote Ser585 phosphorylation and hemopoietic cell survival in the absence of cytokine. Blockade of p110alpha by RNA interference or multiple independent PI3K inhibitors not only blocks Ser585 phosphorylation in cytokine-dependent cells and primary human AML blasts, but also results in a block in survival signaling and cell death [Thomas 2013]
Variants in Homo sapiens: CK2 is suppressed in white adipocytes by RNAi [Enerbaeck 2015b]; enzyme silencing by expression of short hairpin (sh) RNA targeting STK38, or negative control shRNA, in LU-99 cells via transfection by electroporation [Fukasawa 2015b]; S47D (the mutant enzyme inhibits cell migration and promotes cell proliferation) [Roach 2018]
Subunits in Homo sapiens: p70 S6 kinase alpha I with a calculated MW of 58946 Da consists of 525 amino acids, of which the last 502 residues are identical in sequence to the entire polypeptides encoded by the p70 S6 kinase alpha II with a calculated MW of 56153 Da. Both p70 S6 kinase polypeptides predicted by these cDNAs are present in p70 S6 kinase purified from rat liver, and each is thus expressed in vivo. The slightly longer alpha I polypeptide exhibits anomalously slow mobility on SDS-PAGE, migrating at an apparent MW of 90000 Da probably because of the presence of six consecutive Arg residues immediately following the initiator methionine [Grove 1991]; x * 70000 [Sasagawa 1994]; x * 47300, calculation from nucleotide sequence [Fish 1995]; tetramer (2 * alpha or 2 * alpha' + 2 * beta) [Lozeman 1990]; x * 64000, calculation from nucleotide sequence [Jiang 1997]; enzyme docking sequences and targeting, overview [Biondi 2003]; isozyme structure analysis, PKN kinase contains a catalytic domain homologous to that of protein kinase C, as well as a unique regulatory region containing antiparallel coiled-coil domain, the ACC domain, and an autoinhibitory C2 domain binding activators [Mukai 2003]; SSTK is a small enzyme consisting only of the C- and N-terminal lobe of a protein kinase catalytic domain [Spiridonov 2005]; x * 52600, about, sequence calculation, x * 53000, in vitro expressed enzyme, SDS-PAGE, x * 60000, about, enzyme expressed in Caco-2-BBE cells, SDS-PAGE [Yan 2007]; outside of the kinase domain, CKI family members fall into subfamilies that have little homology to each other and differ in the length and amino acid sequence of their N- and C-terminal extensions [Price 2006]; tetramer (heterotetramer, the dimer of dimers shows a alpha2beta2 structure, the alpha subunit CK2alpha ist a catalytic heterodimer, the beta subunit CK2beta is a regulatory compact globular homodimer, but also functions as a multisubstrate docking platform for several other binding partners, CK2beta contains a Zn2+ bound to the zinc finger core at residues 105-147, the N-terminus of CK2beta contains ligand and protein interaction sites, e.g. the juxta-dimer interface region containing residues Asp105, Arg111, Glu115, Lys134, Asp142, and Lys147, determination by the optimal docking area method, organization and interaction motifs of CK2beta, overview) [Bolanos-Garcia 2006]; monomer [Cheong 2011]; heterodimer (1 * 110000, p110 subunit, + 1 * 85000, p85 subunit) [Matheny 2016]; class IA PI3K enzymes are composed of an 85 kDa regulatory subunit (p85) and a 110 kDa catalytic subunit (p110) [Matheny 2016]
Subunits in Homo sapiens: domain organization of PIKKs, overview. The FATC domain is required for protein-protein interactions. Residues 2612-2644 correspond to the FATC domain [Sommer 2013]; domain organization of PIKKs, overview. The FATC domain is required for protein-protein interactions. Residues 3024-3056 comprise the FATC domain [Sommer 2013]; domain organization of PIKKs, overview. The FATC domain is required for protein-protein interactions. Residues 3629-3661 correspond to the FATC domain [Sommer 2013]; domain organization of PIKKs, overview. The FATC domain is required for protein-protein interactions. Residues 4096-4128 correspond to the FATC domain, hDNAPKfatc [Sommer 2013]; tetramer (the active CK2 can exist as a CK2alpha catalytic subunit monomer or a CK2alpha and non-catalytic, regulatory CK2beta subunit holoenzyme) [Herhaus 2015b]; x * 33000, SDS-PAGE [An 2013b]
Molecular weight in Homo sapiens: 70000 Da (x * 70000) [Sasagawa 1994]; 47300 Da (x * 47300, calculation from nucleotide sequence) [Fish 1995]; 64000 Da (x * 64000, calculation from nucleotide sequence) [Jiang 1997]; 52600 Da (x * 52600, about, sequence calculation, x * 53000, in vitro expressed enzyme, SDS-PAGE, x * 60000, about, enzyme expressed in Caco-2-BBE cells, SDS-PAGE) [Yan 2007]; 53000 Da (x * 52600, about, sequence calculation, x * 53000, in vitro expressed enzyme, SDS-PAGE, x * 60000, about, enzyme expressed in Caco-2-BBE cells, SDS-PAGE) [Yan 2007]; 60000 Da (x * 52600, about, sequence calculation, x * 53000, in vitro expressed enzyme, SDS-PAGE, x * 60000, about, enzyme expressed in Caco-2-BBE cells, SDS-PAGE) [Yan 2007]; 204000 Da (SDS-PAGE) [Anand 2009]; 85000 Da [Matheny 2016]; 110000 Da [Matheny 2016]
pH optimum in Homo sapiens: 7.5 (assay at) [Bain 2003, Mottet 2005, Cho 2003, Tamaskovic 2003, Cho 2004, Stoothoff 2005, Yan 2007, Hanger 2007, Akita 2008, Fukasawa 2015b]; 7.4 (assay at) [Hofmann 2003, Hernandez 2004, Zhang 2006, Auer 2005, Willets 2003, Ahn 2006, Maloverjan 2010, Watson 2016, Somoza 2015]; 7.2 (assay at) [Coito 2004]; 7 (assay at) [Keshwani 2008]; 6.5 (assay at) [Sommer 2013]
Temperature optimum in Homo sapiens: 21 °C (assay at room temperature) [Bain 2003]; 30 °C (assay at, in vitro) [Hofmann 2003]; 37 °C (assay at, in vivo) [Hofmann 2003]; 30 °C (assay at) [Cho 2003, Tamaskovic 2003, Cho 2004, Stoothoff 2005, Zhang 2006, Coito 2004, Auer 2005, Yan 2007, Hanger 2007, Akita 2008, Cozzone 2008, Enomoto 2008, Keshwani 2008, Maloverjan 2010, Calamaras 2012, Watson 2016, Fukasawa 2015b]; 22 °C (assay at) [Roosbeek 2004]; 37 °C (assay at) [Hernandez 2004, Willets 2003, Ahn 2006]; 22 °C (assay at room temperature) [Sommer 2013]; 25 °C (assay at) [Somoza 2015]
pI in Homo sapiens: 9.1 (amino acid sequence calculation) [Spiridonov 2005]; 6.51 (sequence calculation) [Yan 2007]; CK1 family members are generally positively charged, with isoelectric points above 9 [Cheong 2011]
Crystal structure in Homo sapiens: purified recombinant Leu-Glu-His6-tagged GSK3beta in complex with ATP or ATP analogue AMP-PNP, 10 mg/ml protein, 2 mM ATP or AMP-PNP, 12-14% w/v PEG 6000, 100 mM NaCl, 5 mM MgCl2, 10% v/v glycerol, in 100 mM HEPES-NaOH, pH 7.5, hanging drop vapor diffusion method, 4°C, several days, soaking in 0.1 mM ethylmercuric thiosalyclate at pH 7.5 for 1 h, cryoprotection by 30% w/v D-sorbitol, X-ray diffraction structure determination and analysis at 1.7-2.6 A resolution [Aoki 2004]; purified enzyme mutant, mixing of 25 nl 11 mg/ml protein with 0.9 mM inhibitor delalisib in 20 mM Tris, pH 7.2, 50 mM (NH4)2SO4, 1% v/v ethylene glycol, 1% w/v betaine, 300 mM CHAPS, and 5 mM TCEP, with 25 nl of reservoir solution containing 25% w/v PEG 3350, 0.1 M Bis-Tris, pH 6.5, microseeding in 480 nl of 2.5% w/v n-dodecyl-beta-D-maltoside, 300 nl of 20 mM ligand, and 0.12 ml of 12 mg/ml DELTAABD-p110delta in storage buffer 20 mM Tris, pH 7.2, 50 mM (NH4)2SO4, 1% v/v ethylene glycol, 1% w/v betaine, 300 nM CHAPS, and 5mM TCEP, X-ray diffraction structure determination and analysis at 2.4-2.5 A resolution [Somoza 2015]; microbatch-under-oil method, using 100 mM Bis-Tris (pH 6.5), 28% (w/v) PEG 2000 [Aramini 2015]
Cloning in Homo sapiens: identification of cDNA [Mizuno 1994]; characterization of the gene [Matsubara 2001]; expression in COS cells [Coffer 1991, Zhao 1995]; expression in Cos-1 cells [Sasagawa 1994]; determination of genomic structure [Matsumoto 1999]; intronless gene [Devilat 1993]; microinjection of activated Pak1 protein into quiescent Swiss 3T3 cells [Sells 1997]; isolation and characterization of cDNA [Wang 2001a]; genomic intron-exon structure of the human BUB1 gene [Cahill 1999]; isolation of cDNA [Jiang 1997]; expressed in COS7 cells [Sato 1997]; expression of GSK3beta in Escherichia coli in fusion with a Leu-Glu-His6-tag at the C-terminus [Aoki 2004]; DNA and amino acid sequence determination and analysis of TSSK5, expression of His-tagged CREB in Escherichia coli, expression of GST-fusion TSSK5 in HEK-293 cells, co-expression of TSSK5 and CREB in Saccharomyces cerevisiae using the two-hydrid system [Chen 2005]; overexpression of wild-type and mutant FLAG-tagged HIPK2 in 293T cells, coexpression of wild-type and mutant HIPK2 with HA-tagged JNK1 in 293 cells [Hofmann 2003]; DNA sequence determination of isozyme PKNbeta [Mukai 2003]; transient expression of HA-tagged wild-type and mutant enzymes in CHO cells [Cho 2003, Cho 2004]; expresion of wild-type and mutant GST-fusion NDR1 in Escherichia coli strain BL21(DE3), expression of HA-tagged NDR1 in COS-1 cells [Tamaskovic 2003]; expression of CK2 alpha and beta subunits in Spodoptera frugiperda Sf9 cells via baculovirus transfection system [Roosbeek 2004]; transient co-expression of human tau long isoform, HA-tagged GSK3beta, and GST-tagged GFP-fusion FRAT-2 protein in HEK-293 cells [Stoothoff 2005]; expressed in Neuro2a cells [Zhang 2006]; expression of EGFP- or FLAG-tagged wild-type or domain-deletion mutants of PKD2 in HEK-293 cells, gastric cancer AGS-B cells, and in PANC-1 cells [Auer 2005]; SSTK gene, DNA and amino acid sequence determination and analysis, transient expression of wild-type and mutant Myc-tagged SSTK in 293T cells [Spiridonov 2005]; stable 20fold overexpression of K46R mutant CK1alpha in SH-SY5Y neuroblastoma cells via adenovirus infection system [Willets 2003]; transient expression of CKII alpha and beta subunits in human U87 astroglioma cells [Ahn 2006]; DNA and amino acid sequence determination and analysis, in vitro transcription and translation, overexpression of the SPAK isozyme in Caco-2-BBE cells [Yan 2007]; targeted overexpression of both CK2 and either c-Myc or Tal-1 in T-cells, as well as in tumor suppressor p53 (-/-) mice or murine BALB/c 3T3 fibroblasts [Duncan 2008]
Cloning in Homo sapiens: expression of FLAG-tagged full-length PKN1 and of its isolated catalytic kinase domain, residues 561-942, in CHO-K1 cells, co-expression with Salmonella enterica SspH1, SspH2, YopM and IpaH9.8, all HA-tagged, in HeLa cells, interaction study, overview [Haraga 2006]; expression of His-tagged CK2 in Escherichia coli strain BL21 [Laramas 2007]; expression of subunits CK2alpha and CK2beta, and of the CK2 holoenzyme in Escherichia coli, expression of Myc-tagged CK2beta in GV10.15 cells, expression of the human Drosophila homologue CK2ยท-Timekeeper [Guerra 2006]; co-expression of Akt and hSWI/SNF proteins in Spodoptera frugiperda Sf9 cells using the baculovirus infection system, complex formation between the enzyme and the substrate proteins occurs, overview [Foster 2006]; the PH domain of PKBalpha (amino acids 1-123) is subcloned into the BamH1 restriction site of the Escherichia coli expression vector pGEX2T [Mills 2008]; expressed in baculovirus-infected insect cells [Anand 2009]; mutant enzymes are expressed in Escherichia coli BL21-DE3 pLysS-Rosetta cells [Aliagas-Martin 2009]; gene ULK3, DNA and amino acid sequence determination and analysis, sequence comparisons, expression of N-terminally FLAG-tagged wild-type and mutant enzymes in HEK-293 cells [Maloverjan 2010]; gene transcript organization of human CK1 isoforms and their splice variants, overview [Cheong 2011]; expression of wild-type and mutant GST-tagged LBK1s in HEK-293T cells [Calamaras 2012]; recombinant expression of wild-type and mutant enzymes in Spodoptera frugiperda Sf9 cells using the baculovirus transfection method [Matheny 2016]; recombinant expression of His6-tagged wild-type full-length PI3Kgamma isozyme in Spodoptera frugiperda Sf9 cells using the baculovirus transfection method [Watson 2016]; cloning and recombinant expression of the isolated ATM FATC domain in Escherichia coli strain BL21(DE3) fused to the B1 domain of protein G, GB1 [Sommer 2013]; cloning and recombinant expression of the isolated FATC domain, hDNAPKfatc, in Escherichia coli strain BL21(DE3) as GB1 fusion protein [Sommer 2013]; coexpression of N-terminally His6-tagged p110 and nontagged p85 subunits in Spodoptera frugiperda Sf21 cells via baculovirus transfection method, recombinant expression of DELTAABC mutant p110delta with the iSH2 domain of p85alpha [Somoza 2015]; expressed in Mus musculus [An 2013a]; expressed in Escherichia coli BL21(DE3)-Gold and Tuner(DE3) cells [Aramini 2015]; gene STK38, recombinant expression in HeLa cells [Fukasawa 2015b]
Cloning in Homo sapiens: gene PIM1, recombinant overexpression in enzyme-deficient trangenic Pim1-Tx Mus musculus driven by vav hematopoietic promoter/regulatory elements. Compared to wild-type littermates, Pim1-Tx mice show enhanced hematopoiesis as demonstrated by increased numbers of Lin-Sca-1+c-Kit+ (LSK) hematopoietic stem/progenitor cells and cobblestone area forming cells, higher BrdU incorporation in long-term hematopoietic stem cell population, and a better ability to reconstitute lethally irradiated mice. Pim1-Tx mice express human PIM1 mRNA in all hematopoietic tissues including spleen, bone marrow and thymus, but not in non-hematopoietic tissues such as kidney [An 2013b]; expression in Sf9 cells [Gocher 2017]

Enzyme: EC 2.7.11.1: non-specific serine/threonine protein kinase.

References:
[Mizuno 1994] Mizuno, K.; Okano, I.; Ohashi, K.; Nunoue, K.; Kuma, K.; Miyata, T.; Nakamura, T. Identification of a human cDNA encoding a novel protein kinase with two repeats of the LIM/double zinc finger motif (1994), Oncogene, 9, 1605-1612.
[Matsubara 2001] Matsubara, A.; Wasson, J.C.; Donelan, S.S.; Welling, C.M.; Glaser, B.; Permutt, M.A. Isolation and characterization of the human AKT1 gene, identification of 13 single nucleotide polymorphisms (SNPs), and their lack of association with Type II diabetes (2001), Diabetologia, 44, 910-913.
[Coffer 1991] Coffer, P.J.; Woodgett, J.R. Molecular cloning and characterisation of a novel putative protein-serine kinase related to the cAMP-dependent and protein kinase C families (1991), Eur. J. Biochem., 201, 475-481.
[Grove 1991] Grove, J.R.; Banerjee, P.; Balasubramanyam, A.; Coffer, P.J.; Price, D.J.; Avruch, J.; Woodgett, J.R. Cloning and expression of two human p70 S6 kinase polypeptides differing only at their amino termini (1991), Mol. Cell. Biol., 11, 5541-5550.
[Sasagawa 1994] Sasagawa, N.; Sorimachi, H.; Maruyama, K.; Arahata, K.; Ishiura, S.; Suzuki, K. Expression of a novel human myotonin protein kinase (MtPK) cDNA clone which encodes a protein with a thymopoietin-like domain in COS cells (1994), FEBS Lett., 351, 22-26.
[Zhao 1995] Zhao, Y.; Bjorbaek, C.; Weremowicz, S.; Morton, C.C.; Moller, D.E. RSK3 encodes a novel pp90rsk isoform with a unique N-terminal sequence: growth factor-stimulated kinase function and nuclear translocation (1995), Mol. Cell. Biol., 15, 4353-4363.
[Matsumoto 1999] Matsumoto, N.; Pilz, D.T.; Ledbetter, D.H. Genomic structure, chromosomal mapping, and expression pattern of human DCAMKL1 (KIAA0369), a homologue of DCX (XLIS) (1999), Genomics, 56, 179-183.
[Fish 1995] Fish, K.J.; Cegielska, A.; Getman, M.E.; Landes, G.M.; Virshup, D.M. Isolation and characterization of human casein kinase I epsilon (CKI), a novel member of the CKI gene family (1995), J. Biol. Chem., 270, 14875-14883.
[Devilat 1993] Devilat, I.; Carvallo, P. Structure and sequence of an intronless gene for human casein kinase II-alpha subunit (1993), FEBS Lett., 316, 114-118.
[Lozeman 1990] Lozeman, F.J.; Litchfield, D.W.; Piening, C.; Takio, K.; Walsh, K.A.; Krebs, E.G. Isolation and characterization of human cDNA clones encoding the alpha and the alpha' subunits of casein kinase II (1990), Biochemistry, 29, 8436-8447.
[Sells 1997] Sells, M.A.; Knaus, U.G.; Bagrodia, S.; Ambrose, D.M.; Bokoch, G.M.; Chernoff, J. Human p21-activated kinase (Pak1) regulates actin organization in mammalian cells (1997), Curr. Biol., 7, 202-210.
[Wang 2001a] Wang, Y.; Hofmann, T.G.; Runkel, L.; Haaf, T.; Schaller, H.; Debatin, K.; Hug, H. Isolation and characterization of cDNAs for the protein kinase HIPK2 (2001), Biochim. Biophys. Acta, 1518, 168-172.
[Cahill 1999] Cahill, D.P.; da Costa, L.T.; Carson-Walter, E.B.; Kinzler, K.W.; Vogelstein, B.; Lengauer, C. Characterization of MAD2B and other mitotic spindle checkpoint genes (1999), Genomics, 58, 181-187.
[Jiang 1997] Jiang, W.; Hunter, T. Identification and characterization of a human protein kinase related to budding yeast Cdc7p (1997), Proc. Natl. Acad. Sci. USA, 94, 14320-14325.
[Sato 1997] Sato, N.; Arai, K.; Masai, H. Human and Xenopus cDNAs encoding budding yeast Cdc7-related kinases: in vitro phosphorylation of MCM subunits by a putative human homologue of Cdc7 (1997), EMBO J., 16, 4340-4351.
[Aoki 2004] Aoki, M.; Yokota, T.; Sugiura, I.; Sasaki, C.; Hasegawa, T.; Okumura, C.; Ishiguro, K.; Kohno, T.; Sugio, S.; Matsuzaki, T. Structural insight into nucleotide recognition in tau-protein kinase I/glycogen synthase kinase 3 beta (2004), Acta Crystallogr. Sect. D, 60, 439-446.
[Chen 2005] Chen, X.; Lin, G.; Wei, Y.; Hexige, S.; Niu, Y.; Liu, L.; Yang, C.; Yu, L. TSSK5, a novel member of the testis-specific serine/threonine kinase family, phosphorylates CREB at Ser-133, and stimulates the CRE/CREB responsive pathway (2005), Biochem. Biophys. Res. Commun., 333, 742-749.
[Bain 2003] Bain, J.; McLauchlan, H.; Elliott, M.; Cohen, P. The specificities of protein kinase inhibitors: an update (2003), Biochem. J., 371, 199-204.
[Biondi 2003] Biondi, R.M.; Nebreda, A.R. Signalling specificity of Ser/Thr protein kinases through docking-site-mediated interactions (2003), Biochem. J., 372, 1-13.
[Hofmann 2003] Hofmann, T.G.; Stollberg, N.; Schmitz, M.L.; Will, H. HIPK2 regulates transforming growth factor-beta-induced c-Jun NH(2)-terminal kinase activation and apoptosis in human hepatoma cells (2003), Cancer Res., 63, 8271-8277.
[Mottet 2005] Mottet, D.; Ruys, S.P.; Demazy, C.; Raes, M.; Michiels, C. Role for casein kinase 2 in the regulation of HIF-1 activity (2005), Int. J. Cancer, 117, 764-774.
[Mukai 2003] Mukai, H. The structure and function of PKN, a protein kinase having a catalytic domain homologous to that of PKC (2003), J. Biochem., 133, 17-27.
[Cho 2003] Cho, J.H.; Johnson, G.V. Glycogen synthase kinase 3beta phosphorylates tau at both primed and unprimed sites. Differential impact on microtubule binding (2003), J. Biol. Chem., 278, 187-193.
[Tamaskovic 2003] Tamaskovic, R.; Bichsel, S.J.; Rogniaux, H.; Stegert, M.R.; Hemmings, B.A. Mechanism of Ca2+-mediated regulation of NDR protein kinase through autophosphorylation and phosphorylation by an upstream kinase (2003), J. Biol. Chem., 278, 6710-6718.
[Roosbeek 2004] Roosbeek, S.; Peelman, F.; Verhee, A.; Labeur, C.; Caster, H.; Lensink, M.F.; Cirulli, C.; Grooten, J.; Cochet, C.; Vandekerckhove, J.; Amoresano, A.; Chimini, G.; Tavernier, J.; Rosseneu, M. Phosphorylation by protein kinase CK2 modulates the activity of the ATP binding cassette A1 transporter (2004), J. Biol. Chem., 279, 37779-37788.
[Hernandez 2004] Hernandez, F.; Perez, M.; Lucas, J.J.; Mata, A.M.; Bhat, R.; Avila, J. Glycogen synthase kinase-3 plays a crucial role in tau exon 10 splicing and intranuclear distribution of SC35. Implications for Alzheimer's disease (2004), J. Biol. Chem., 279, 3801-3806.
[Cho 2004] Cho, J.H.; Johnson, G.V. Glycogen synthase kinase 3 beta induces caspase-cleaved tau aggregation in situ (2004), J. Biol. Chem., 279, 54716-54723.
[Stoothoff 2005] Stoothoff, W.H.; Cho, J.H.; McDonald, R.P.; Johnson, G.V. FRAT-2 preferentially increases glycogen synthase kinase 3 beta-mediated phosphorylation of primed sites, which results in enhanced tau phosphorylation (2005), J. Biol. Chem., 280, 270-276.
[Zhang 2006] Zhang, Y.; Li, H.L.; Wang, D.L.; Liu, S.J.; Wang, J.Z. A transitory activation of protein kinase-A induces a sustained tau hyperphosphorylation at multiple sites in N2a cells-imply a new mechanism in Alzheimer pathology (2006), J. Neural Transm., 2, 1-11.
[Coito 2004] Coito, C.; Diamond, D.L.; Neddermann, P.; Korth, M.J.; Katze, M.G. High-throughput screening of the yeast kinome: identification of human serine/threonine protein kinases that phosphorylate the hepatitis C virus NS5A protein (2004), J. Virol., 78, 3502-3513.
[Auer 2005] Auer, A.; von Blume, J.; Sturany, S.; von Wichert, G.; Van Lint, J.; Vandenheede, J.; Adler, G.; Seufferlein, T. Role of the regulatory domain of protein kinase D2 in phorbol ester binding, catalytic activity, and nucleocytoplasmic shuttling (2005), Mol. Biol. Cell, 16, 4375-4385.
[Spiridonov 2005] Spiridonov, N.A.; Wong, L.; Zerfas, P.M.; Starost, M.F.; Pack, S.D.; Paweletz, C.P.; Johnson, G.R. Identification and characterization of SSTK, a serine/threonine protein kinase essential for male fertility (2005), Mol. Cell. Biol., 25, 4250-4261.
[Willets 2003] Willets, J.M.; Mistry, R.; Nahorski, S.R.; Challiss, R.A. Specificity of G protein-coupled receptor kinase 6-mediated phosphorylation and regulation of single-cell M3 muscarinic acetylcholine receptor signaling (2003), Mol. Pharmacol., 64, 1059-1068.
[Ahn 2006] Ahn, B.H.; Min, G.; Bae, Y.S.; Min do, S. Phospholipase D is activated and phosphorylated by casein kinase-II in human U87 astroglioma cells (2006), Exp. Mol. Med., 38, 55-62.
[Yan 2007] Yan, Y.; Nguyen, H.; Dalmasso, G.; Sitaraman, S.V.; Merlin, D. Cloning and characterization of a new intestinal inflammation-associated colonic epithelial Ste20-related protein kinase isoform (2007), Biochim. Biophys. Acta, 1769, 106-116.
[Duncan 2008] Duncan, J.S.; Litchfield, D.W. Too much of a good thing: The role of protein kinase CK2 in tumorigenesis and prospects for therapeutic inhibition of CK2 (2008), Biochim. Biophys. Acta, 1784, 33-47.
[Haraga 2006] Haraga, A.; Miller, S.I. A Salmonella type III secretion effector interacts with the mammalian serine/threonine protein kinase PKN1 (2006), Cell. Microbiol., 8, 837-846.
[Laramas 2007] Laramas, M.; Pasquier, D.; Filhol, O.; Ringeisen, F.; Descotes, J.L.; Cochet, C. Nuclear localization of protein kinase CK2 catalytic subunit (CK2alpha) is associated with poor prognostic factors in human prostate cancer (2007), Eur. J. Cancer, 43, 928-934.
[Price 2006] Price, M.A. CKI, there's more than one: casein kinase I family members in Wnt and Hedgehog signaling (2006), Genes Dev., 20, 399-410.
[Guerra 2006] Guerra, B. Protein kinase CK2 subunits are positive regulators of AKT kinase (2006), Int. J. Oncol., 28, 685-693.
[Hanger 2007] Hanger, D.P.; Byers, H.L.; Wray, S.; Leung, K.Y.; Saxton, M.J.; Seereeram, A.; Reynolds, C.H.; Ward, M.A.; Anderton, B.H. Novel phosphorylation sites in tau from Alzheimer brain support a role for casein kinase 1 in disease pathogenesis (2007), J. Biol. Chem., 282, 23645-23654.
[Foster 2006] Foster, K.S.; McCrary, W.J.; Ross, J.S.; Wright, C.F. Members of the hSWI/SNF chromatin remodeling complex associate with and are phosphorylated by protein kinase B/Akt (2006), Oncogene, 25, 4605-4612.
[Bolanos-Garcia 2006] Bolanos-Garcia, V.M.; Fernandez-Recio, J.; Allende, J.E.; Blundell, T.L. Identifying interaction motifs in CK2beta - a ubiquitous kinase regulatory subunit (2006), Trends Biochem. Sci., 31, 654-661.
[Akita 2008] Akita, S.; Umezawa, N.; Kato, N.; Higuchi, T. Array-based fluorescence assay for serine/threonine kinases using specific chemical reaction (2008), Bioorg. Med. Chem., 16, 7788-7794.
[Yoo 2008] Yoo, J.H.; Yoo, J.H.; Choi, Y.J.; Kang, J.G.; Sun, Y.K.; Ki, C.S.; Lee, K.A.; Choi, J.R. A novel de novo mutation in the serine-threonine kinase STK11 gene in a Korean patient with Peutz-Jeghers syndrome (2008), BMC Med. genet., 9, 44.
[Kotliarova 2008] Kotliarova, S.; Pastorino, S.; Kovell, L.C.; Kotliarov, Y.; Song, H.; Zhang, W.; Bailey, R.; Maric, D.; Zenklusen, J.C.; Lee, J.; Fine, H.A. Glycogen synthase kinase-3 inhibition induces glioma cell death through c-MYC, nuclear factor-kappaB, and glucose regulation (2008), Cancer Res., 68, 6643-6651.
[Mills 2008] Mills, S.J.; Vandeput, F.; Trusselle, M.N.; Safrany, S.T.; Erneux, C.; Potter, B.V. Benzene polyphosphates as tools for cell signalling: inhibition of inositol 1,4,5-trisphosphate 5-phosphatase and interaction with the pH domain of protein kinase Balpha (2008), ChemBioChem, 9, 1757-1766.
[Cozzone 2008] Cozzone, D.; Froejdoe, S.; Disse, E.; Debard, C.; Laville, M.; Pirola, L.; Vidal, H. Isoform-specific defects of insulin stimulation of Akt/protein kinase B (PKB) in skeletal muscle cells from type 2 diabetic patients (2008), Diabetologia, 51, 512-521.
[Enomoto 2008] Enomoto, A.; Kido, N.; Ito, M.; Morita, A.; Matsumoto, Y.; Takamatsu, N.; Hosoi, Y.; Miyagawa, K. Negative regulation of MEKK1/2 signaling by serine-threonine kinase 38 (STK38) (2008), Oncogene, 27, 1930-1938.
[Ragan 2008] Ragan, T.J.; Ross, D.B.; Keshwani, M.M.; Harris, T.K. Expression, purification, and characterization of a structurally disordered and functional C-terminal autoinhibitory domain (AID) of the 70 kDa 40S ribosomal protein S6 kinase-1 (S6K1) (2008), Protein Expr. Purif., 57, 271-279.
[Keshwani 2008] Keshwani, M.M.; Ross, D.B.; Ragan, T.J.; Harris, T.K. Baculovirus-mediated expression, purification, and characterization of a fully activated catalytic kinase domain construct of the 70 kDa 40S ribosomal protein S6 kinase-1 alphaII isoform (S6K1alphaII) (2008), Protein Expr. Purif., 58, 32-41.
[Anand 2009] Anand, V.S.; Reichling, L.J.; Lipinski, K.; Stochaj, W.; Duan, W.; Kelleher, K.; Pungaliya, P.; Brown, E.L.; Reinhart, P.H.; Somberg, R.; Hirst, W.D.; Riddle, S.M.; Braithwaite, S.P. Investigation of leucine-rich repeat kinase 2: enzymological properties and novel assays (2009), FEBS J., 276, 466-478.
[Aliagas-Martin 2009] Aliagas-Martin, I.; Burdick, D.; Corson, L.; Dotson, J.; Drummond, J.; Fields, C.; Huang, O.W.; Hunsaker, T.; Kleinheinz, T.; Krueger, E.; Liang, J.; Moffat, J.; Phillips, G.; Pulk, R.; Rawson, T.E.; Ultsch, M.; Walker, L.; Wiesmann, C.; Zhang, B.; Zhu, B.Y.; Cochran, A.G. A class of 2,4-bisanilinopyrimidine Aurora A inhibitors with unusually high selectivity against Aurora B (2009), J. Med. Chem., 52, 3300-3307.
[Maloverjan 2010] Maloverjan, A.; Piirsoo, M.; Michelson, P.; Kogerman, P.; Osterlund, T. Identification of a novel serine/threonine kinase ULK3 as a positive regulator of Hedgehog pathway (2010), Exp. Cell Res., 316, 627-637.
[Cheong 2011] Cheong, J.; Virshup, D. Casein kinase 1: complexity in the family (2011), Int. J. Biochem. Cell Biol., 43, 465-469.
[Calamaras 2012] Calamaras, T.; Lee, C.; Lan, F.; Ido, Y.; Siwik, D.; Colucci, W. Post-translational modification of serine/threonine kinase LKB1 via adduction of the reactive lipid species 4-hydroxy-trans-2-nonenal (HNE) at lysine residue 97 directly inhibits kinase activity (2012), J. Biol. Chem., 287, 42400-42406.
[Matheny 2016] Matheny, R.W.; Geddis, A.V.; Abdalla, M.N.; Leandry, L.A. Phosphatidylinositol 3-kinase p110alpha mediates phosphorylation of AMP-activated protein kinase in myoblasts (2016), Biochem. Biophys. Res. Commun., 469, 1117-1122.
[Watson 2016] Watson, L.J.; Alexander, K.M.; Mohan, M.L.; Bowman, A.L.; Mangmool, S.; Xiao, K.; Naga Prasad, S.V.; Rockman, H.A. Phosphorylation of Src by phosphoinositide 3-kinase regulates beta-adrenergic receptor-mediated EGFR transactivation (2016), Cell. Signal., 28, 1580-1592.
[Sommer 2013] Sommer, L.; Schaad, M.; Dames, S. NMR- and circular dichroism-monitored lipid binding studies suggest a general role for the FATC domain as membrane anchor of phosphatidylinositol 3-kinase-related kinases (PIKK) (2013), J. Biol. Chem., 288, 20046-20063.
[Somoza 2015] Somoza, J.R.; Koditek, D.; Villasenor, A.G.; Novikov, N.; Wong, M.H.; Liclican, A.; Xing, W.; Lagpacan, L.; Wang, R.; Schultz, B.E.; Papalia, G.A.; Samuel, D.; Lad, L.; McGrath, M.E. Structural, biochemical, and biophysical characterization of idelalisib binding to phosphoinositide 3-kinase delta (2015), J. Biol. Chem., 290, 8439-8446.
[Thomas 2013] Thomas, D.; Powell, J.A.; Green, B.D.; Barry, E.F.; Ma, Y.; Woodcock, J.; Fitter, S.; Zannettino, A.C.; Pitson, S.M.; Hughes, T.P.; Lopez, A.F.; Shepherd, P.R.; Wei, A.H.; Ekert, P.G.; Guthridge, M.A. Protein kinase activity of phosphoinositide 3-kinase regulates cytokine-dependent cell survival (2013), PLoS Biol., 11, e1001515.
[An 2013a] An, N.; Lin, Y.; Mahajan, S.; Kellner, J.; Wang, Y.; Li, Z.; Kraft, A.; Kang, Y. Pim1 serine/threonine kinase regulates the number and functions of murine hematopoietic stem cells (2013), Stem Cells, 31, 1202-1212.
[Aramini 2015] Aramini, J.; Vorobiev, S.; Tuberty, L.; Janjua, H.; Campbell, E.; Seetharaman, J.; Su, M.; Huang, Y.; Acton, T.; Xiao, R.; Tong, L.; Montelione, G. The RAS-binding domain of human BRAF protein serine/threonine kinase exhibits allosteric conformational changes upon binding HRAS (2015), Structure, 23, 1382-1393.
[Enerbaeck 2015b] Enerbaeck, S. Casein kinase 2 - a kinase that inhibits brown fat formation (2015), Cell Metab., 22, 958-959 .
[Fukasawa 2015b] Fukasawa, T.; Enomoto, A.; Miyagawa, K. Serine-threonine kinase 38 regulates CDC25A stability and the DNA damage-induced G2/M checkpoint (2015), Cell. Signal., 27, 1569-1575 .
[Herhaus 2015b] Herhaus, L.; Perez-Oliva, A.; Cozza, G.; Gourlay, R.; Weidlich, S.; Campbell, D.; Pinna, L.; Sapkota, G. Casein kinase 2 (CK2) phosphorylates the deubiquitylase OTUB1 at Ser16 to trigger its nuclear localization (2015), Sci. Signal., 8, ra35.
[An 2013b] An, N.; Lin, Y.; Mahajan, S.; Kellner, J.; Wang, Y.; Li, Z.; Kraft, A.; Kang, Y. Pim1 serine/threonine kinase regulates the number and functions of murine hematopoietic stem cells (2013), Stem Cells, 31, 1202-1212 .
[Roach 2018] Roach, B.; Ngo, J.; Limso, C.; Oloja, K.; Bhandari, D. Identification and characterization of a novel phosphoregulatory site on cyclin-dependent kinase 5 (2018), Biochem. Biophys. Res. Commun., 504, 753-758 .
[Gocher 2017] Gocher, A.; Azabdaftari, G.; Euscher, L.; Dai, S.; Karacosta, L.; Franke, T.; Edelman, A. Akt activation by Ca2+/calmodulin-dependent protein kinase kinase 2 (CaMKK2) in ovarian cancer cells (2017), J. Biol. Chem., 292, 14188-14204 .